Pathway: glycosylphosphatidylinositol-anchor biosynthesis
Organism: Trypanosoma brucei brucei (strain 927/4 GUTat10.1)

Class: Glycolipid biosynthesis

Member: GPI mannosyltransferase 3, gene GPI10, UniProt P86936, EC 2.4.1.-
  Location: Endoplasmic reticulum membrane; Multi-pass membrane protein
  Function: Mannosyltransferase involved in glycosylphosphatidylinositol-anchor biosynthesis. Transfers the third alpha-1,2-mannose to Man2-GlcN-acyl-PI during GPI precursor assembly (By similarity).
Member: GPI mannosyltransferase 1, gene PIGM, UniProt Q9BPQ5, EC 2.4.1.-
  Location: Endoplasmic reticulum membrane; Multi-pass membrane protein
  Function: Mannosyltransferase involved in glycosylphosphatidylinositol-anchor biosynthesis. Transfers the first alpha-1,4-mannose to GlcN-PI during GPI precursor assembly (By similarity).
